Organism: Pseudomonas aeruginosa PAO1
Location: Outer Membrane
General function: protein secretion by the type III secretion system, protein secretion

## Gene Ontology
Process: protein secretion by the type III secretion system; protein secretion

Protein: type III export protein PscJ (pscJ, PA1723)